MNXR186432: [trimethylamine--corrinoid protein] Co-methyltransferase

Reaction: trimethylamine + a [Co(I) trimethylamine-specific corrinoid protein] = dimethylamine
Not balanced or not checked.
Compounds:
- trimethylamine (MNXM1094294; chebi:58389), C3H10N, charge 1, SMILES C[NH+](C)C
- a [Co(I) trimethylamine-specific corrinoid protein] (MNXM8887; metacycM:MttC-Proteins), C54H79CoN14O9*2, charge 0, SMILES [*]N[C@@H](CC1=CNC=[N+]1[Co-4]123N4C5=C(C)C6=[N+]1C(=CC1=[N+]2C(=C(C)C2=[N+]3[C@@](C)([C@H]4[C@H](CC(N)=O)[C@@]5(C)CCC(=O)NC[C@@H](C)O)[C@@](C)(CC(N)=O)[C@@H]2CCC(N)=O)[C@@](C)(CC(N)=O)[C@@H]1CCC(N)=O)C(C)(C)[C@@H]6CCC(N)=O)C([*])=O
- dimethylamine (MNXM796; chebi:58040), C2H8N, charge 1, SMILES C[NH2+]C
EC numbers: 2.1.1.250 ([trimethylamine--corrinoid protein] Co-methyltransferase)

The same reaction in each source database:
- ModelSEED rxn45673: H+ + (CH3)3N + MttC-Proteins = (CH3)2NH
